mmu-miR-147-3p
Mus musculus, miRTarBase

Content: experimentally tested microRNA to target interactions; genes are those of the organism named

Weak evidence from HITS-CLIP, PMID 21258322 (1):
Slco2a1
